Candidate Homo sapiens genes, from OCR of the figure and alias matching: CD14, RAC1, TIRAP, MYD88

Caption: The model is based on the current findings and our previously published studies (, –). P. gingivalis fimbriae interact with the CD14/TLR2 complex leading to TLR2 activation. Activated TLR2 induces TIRAP/MyD88-dependent signaling for NF-κB activation and induction of proinflammatory cytokines (proinflammatory pathway), and TIRAP/MyD88-independent signaling for transactivation of the CR3 adhesive activity (proadhesive pathway). The latter pathway proceeds via Rac1, PI3K and cytohesin-1 (Cyt-1). Cytohesin-1 is likely to function immediately downstream of PI3K, since it was previously shown to use PI3K-generated PIP3 for membrane docking and interaction with the CD18 cytoplasmic tail ().
Paper: Induction of Distinct TLR2-Mediated Proinflammatory and Proadhesive Signaling Pathways in Response to Porphyromonas gingivalis Fimbriae . George Hajishengallis, et al. J Immunol. ;182(11):6690-6696. PMC2685460, Figure 7
Pathway figure: Induction of Distinct TLR2-Mediated Proinflammatory and Proadhesive Signaling Pathways in Response to Porphyromonas gingivalis Fimbriae
